Regulator: SIX3 (SIX homeobox 3)
Species: Homo sapiens
Database: CollecTRI2
Regulator class: DNA-binding transcription factor
Content: signed links from curated resources and from text mining of abstracts (ExTRI2); counts in brackets are statements of an increase or a decrease

Activated targets (13):
- LHX3 (LIM homeobox 3): ExTRI2; PMID 8090570
- FOXG1 (forkhead box G1): ExTRI2; PMID 7207704
- GNRH1 (gonadotropin releasing hormone 1): ExTRI2; PMID 29589282
- PAX6 (paired box 6): ExTRI2, TFactS, GOA, GEREDB, Pavlidis2021 (9 up, 0 down); PMID 17066077, 12072567
- NR4A3 (nuclear receptor subfamily 4 group A member 3): ExTRI2 (2 up, 0 down); PMID 12543801, 15523651
- INS (insulin): ExTRI2 (2 up, 0 down); PMID 27133132, 33446570
- SHH (sonic hedgehog signaling molecule): ExTRI2, TFactS; PMID 18836447, 7207704
- SIX2 (SIX homeobox 2): ExTRI2; PMID 29377931
- FOXP1 (forkhead box P1): ExTRI2; PMID 35248156
- KISS1 (KiSS-1 metastasis suppressor): ExTRI2 (5 up, 2 down); PMID 6553074, 7208320, 35121076
- VEGFA (vascular endothelial growth factor A): ExTRI2; PMID 35248156
- DLX2 (distal-less homeobox 2): ExTRI2; PMID 14522868
- SOX2 (SRY-box transcription factor 2): ExTRI2, TFactS, NTNU Curated (3 up, 0 down); PMID 17066077, 16118513

Repressed targets (24):
- AURKA (aurora kinase A): ExTRI2 (0 up, 3 down); PMID 28595628
- AURKB (aurora kinase B): ExTRI2 (0 up, 2 down); PMID 28595628
- BAG1 (BAG cochaperone 1): ExTRI2; PMID 23977152
- CCND1 (cyclin D1): ExTRI2; PMID 28643150
- CHGA (chromogranin A): ExTRI2; PMID 25915183
- CTNNB1 (catenin beta 1): ExTRI2 (0 up, 2 down); PMID 33264103, 28643150, 18599572
- EMX1 (empty spiracles homeobox 1): GEREDB; PMID 11401394
- EWSR1 (EWS RNA binding protein 1): ExTRI2; PMID 12543801
- FZD5 (frizzled class receptor 5): ExTRI2; PMID 18791178
- GBX2 (gastrulation brain homeobox 2): ExTRI2; PMID 14522868
- GINS3 (GINS complex subunit 3): ExTRI2; PMID 23977152
- GNRHR (gonadotropin releasing hormone receptor): ExTRI2; PMID 25915183
- GSK3B (glycogen synthase kinase 3 beta): ExTRI2; PMID 28643150
- MMP9 (matrix metallopeptidase 9): ExTRI2; PMID 33264103
- NODAL (nodal growth differentiation factor): ExTRI2, GEREDB; PMID 17678854
- RHO (rhodopsin): ExTRI2, TFactS (5 up, 1 down); PMID 17666527
- RSPO2 (R-spondin 2): ExTRI2 (0 up, 2 down); PMID 29117559
- S100P (S100 calcium binding protein P): ExTRI2 (0 up, 3 down); PMID 23977152, 33264103, 34089725
- TGFB3 (transforming growth factor beta 3): ExTRI2 (0 up, 2 down); PMID 23977152, 33264103
- WDR26 (WD repeat domain 26): ExTRI2; PMID 29736313
- WNT1 (Wnt family member 1): ExTRI2, TFactS, GEREDB (3 up, 13 down); PMID 18094027, 12569128, 29463994, 34545072, 20682799, 28643150
- WNT3 (Wnt family member 3): ExTRI2; PMID 14522868
- WNT5A (Wnt family member 5A): ExTRI2; PMID 36636025
- WNT8B (Wnt family member 8B): ExTRI2, GEREDB (0 up, 5 down); PMID 20890044, 28579317

Targets with no sign in the literature, given a negative sign by the database's default rules (4):
- PAX2 (paired box 2): GEREDB; PMID 9655819, 11401394
- GH1 (growth hormone 1): ExTRI2; PMID 34974160
- FOXC2 (forkhead box C2): ExTRI2; PMID 29463994
- SIX3 (SIX homeobox 3): TFactS
